EC 2.7.7.5: sulfate adenylyltransferase (ADP) (BRENDA)
Reaction: ADP + sulfate = phosphate + adenylyl sulfate
Class: Transferases > Transferring phosphorus-containing groups > Nucleotidyltransferases
Synonyms: adenosine 5'-phosphosulfate phosphorylase, adenosine diphosphate sulfurylase, adenylylsulfate:phosphate adenylyltransferase, ADP sulfurylase, ADP-sulfurylase, APS phosphorylase, Dcps, Hint4, More, sulfate (adenosine diphosphate) adenylyltransferase
BRENDA pathways: sulfate reduction
KEGG pathways: Microbial metabolism in diverse environments; Sulfur metabolism
MetaCyc pathways: sulfite oxidation II

Protein:
- Saccharomyces fragilis, Saccharomyces cerevisiae, Prosthecochloris vibrioformis, Prosthecochloris vibrioformis 8327, Caenorhabditis elegans [Grunberg-Manago 1966, Adams 1972, Nicholls 1977, Bias 1987, Guranowski 2010]
- f. sp. thiosulfatophilum, strain NCIB 8346; Prosthecochloris vibrioformis [Khanna 1983]
- thermophilic, DSM 3772; Acidianus ambivalens [Zimmermann 1999]
- apt (Q9LA72); Thiobacillus denitrificans, Thiobacillus denitrificans RT [Bruser 2000]
- HINT4 (Q84VV6); Arabidopsis thaliana [Guranowski 2010]

Natural substrates and products:
- phosphate + adenosine 5'-phosphosulfate -> ADP + SO42-; Prosthecochloris vibrioformis, Saccharomyces fragilis, Saccharomyces cerevisiae, Prosthecochloris vibrioformis 8327, Acidianus ambivalens, Thiobacillus denitrificans, Thiobacillus denitrificans RT [Khanna 1983, Grunberg-Manago 1966, Nicholls 1977, Bias 1987, Zimmermann 1999, Bruser 2000]
- phosphate + adenosine 5'-phosphosulfate -> ADP + SO42- (role in production of sulfated and reduced sulfur compounds postulated); Saccharomyces cerevisiae [Adams 1972]

Substrates and products:
- no activity with ADP, CDP, GDP, UDP and IDP; Thiobacillus denitrificans, Thiobacillus denitrificans RT [Bruser 2000]
- no activity with AMP, ATP or diphosphate; Saccharomyces cerevisiae [Adams 1972]
- several nucleotide derivatives tested for activity; Saccharomyces fragilis [Grunberg-Manago 1966]
- the enzyme can act as a sulfohydrolase, catalyzing the liberation of AMP from adenosine 5'-phosphosulfate. However, in the presence of phosphate, the enzyme also behaves as adenosine 5'-phosphosulfate phosphorylases, forming ADP; Arabidopsis thaliana [Guranowski 2010]
- the enzyme can act as a sulfohydrolase, catalyzing the liberation of AMP from adenosine 5'-phosphosulfate. However, in the presence of phosphate, the enzyme also behaves as adenosine 5'-phosphosulfate phosphorylases, forming ADP. The enzyme does not use adenosine 5'-phosphoamidate, adenosine 5'-phosphofluoride, and diadenosine tetraphosphate as substrates; Caenorhabditis elegans [Guranowski 2010]
- when assayed in 0.1 M KH2PO4 with adenosine 5'-phosphosulfate, the enzyme cannot use diphosphate or triphosphate as potential adenylate acceptors in place of phosphate; Arabidopsis thaliana [Guranowski 2010]
- when assayed in 0.1 M KH2PO4 with adenosine 5'-phosphosulfate, the enzyme cannot use diphosphate or tripolyphosphate as potential adenylate acceptors in place of phosphate; Caenorhabditis elegans [Guranowski 2010]
- ADP + phosphate -> phosphate + ADP; Saccharomyces fragilis, Saccharomyces cerevisiae [Grunberg-Manago 1966, Adams 1972]
- CDP + phosphate -> phosphate + CDP; Saccharomyces fragilis [Grunberg-Manago 1966]
- GDP + phosphate -> phosphate + GDP; Saccharomyces fragilis [Grunberg-Manago 1966]
- IDP + phosphate -> phosphate + IDP; Saccharomyces fragilis [Grunberg-Manago 1966]
- phosphate + adenosine 5'-phosphoamidate => ADP + NH4+ (22% reaction velocity compared to adenosine 5'-phosphosulfate); Arabidopsis thaliana [Guranowski 2010]
- phosphate + adenosine 5'-phosphofluoride -> ADP + fluoride (8% reaction velocity compared to adenosine 5'-phosphosulfate); Arabidopsis thaliana [Guranowski 2010]
- phosphate + adenosine 5'-phosphosulfate -> ADP + SO42-; Saccharomyces cerevisiae [Adams 1972]
- phosphate + adenosine 5'-phosphosulfate <=> ADP + SO42- (ping pong reaction mechanism); Saccharomyces cerevisiae [Nicholls 1977]
- phosphate + adenosine 5'-phosphosulfate => ADP + SO42-; Acidianus ambivalens [Zimmermann 1999]
- phosphate + adenosine 5'-phosphosulfate => ADP + SO42- (100% reaction velocity); Caenorhabditis elegans, Arabidopsis thaliana [Guranowski 2010]
- phosphate + adenosine 5'-phosphosulfate => ADP + SO42- (highly specific for adenosine 5'-phosphosulfate); Thiobacillus denitrificans, Thiobacillus denitrificans RT [Bruser 2000]
- phosphate + adenosine 5'-phosphosulfate => ADP + SO42- (ping pong reaction mechanism); Thiobacillus denitrificans, Thiobacillus denitrificans RT [Bruser 2000]
- phosphate + diadenosine tetraphosphate -> ? (2% reaction velocity compared to adenosine 5'-phosphosulfate); Arabidopsis thaliana [Guranowski 2010]
- phosphate + diadenosine triphosphate -> ? (4% reaction velocity compared to adenosine 5'-phosphosulfate); Caenorhabditis elegans [Guranowski 2010]
- phosphate + diadenosine triphosphate -> ? (7% reaction velocity compared to adenosine 5'-phosphosulfate); Arabidopsis thaliana [Guranowski 2010]
- phosphate + inosine 5'-phosphosulfate => IDP + SO42-; Caenorhabditis elegans, Arabidopsis thaliana [Guranowski 2010]
- UDP + phosphate -> phosphate + UDP; Saccharomyces fragilis [Grunberg-Manago 1966]

Metals and ions:
- Ba2+ (slight inhibition); Saccharomyces fragilis [Grunberg-Manago 1966]
- Ca2+ (strong inhibition); Saccharomyces fragilis [Grunberg-Manago 1966]
- Co2+ (no effect); Thiobacillus denitrificans [Bruser 2000]
- Co2+ (strong inhibition); Saccharomyces cerevisiae [Adams 1972]
- Cu2+ (no effect); Thiobacillus denitrificans [Bruser 2000]
- Cu2+ (strong inhibition); Saccharomyces fragilis, Saccharomyces cerevisiae [Grunberg-Manago 1966, Adams 1972]
- Fe2+ (strong inhibition); Saccharomyces fragilis [Grunberg-Manago 1966]
- Fe2+ (very slight inhibition); Thiobacillus denitrificans [Bruser 2000]
- Mg2+ (no effect); Acidianus ambivalens [Zimmermann 1999]
- Mg2+ (strong inhibition); Saccharomyces cerevisiae [Adams 1972]
- Mn2+ (no effect); Thiobacillus denitrificans [Bruser 2000]
- Mn2+ (strong inhibition); Saccharomyces fragilis, Saccharomyces cerevisiae [Grunberg-Manago 1966, Adams 1972]
- Zn2+ (strong inhibition); Saccharomyces fragilis [Grunberg-Manago 1966]
- Zn2+ (very slight inhibition); Thiobacillus denitrificans [Bruser 2000]

Activators (+):
- EDTA; Saccharomyces fragilis [Grunberg-Manago 1966]

Inhibitors (-):
- adenosine 5'-phosphosulfate (substrate inhibition above 1 mM); Saccharomyces cerevisiae [Adams 1972]
- ADP; Thiobacillus denitrificans [Bruser 2000]
- AMP; Saccharomyces fragilis [Grunberg-Manago 1966]
- arsenate; Saccharomyces fragilis, Saccharomyces cerevisiae [Grunberg-Manago 1966, Adams 1972]
- chromate; Saccharomyces fragilis [Grunberg-Manago 1966]
- diacetyl (slow but complete inactivation); Thiobacillus denitrificans [Bruser 2000]
- diethyldicarbonate; Thiobacillus denitrificans [Bruser 2000]
- F-; Saccharomyces fragilis [Grunberg-Manago 1966]
- iodoacetamide; Prosthecochloris vibrioformis [Khanna 1983]
- N-ethylmaleimide; Saccharomyces cerevisiae [Adams 1972]
- N-ethylmaleimide (very potent inhibitor, partially reversible by thiol-containing reagents); Prosthecochloris vibrioformis [Khanna 1983]
- NaCl (slight inhibition); Saccharomyces fragilis [Grunberg-Manago 1966]
- nitrate; Saccharomyces fragilis [Grunberg-Manago 1966]
- p-chloromercuribenzoate; Saccharomyces fragilis [Grunberg-Manago 1966]
- p-chloromercuribenzoate (very potent inhibitor, partially reversible by thiol-containing reagents); Prosthecochloris vibrioformis, Saccharomyces cerevisiae [Khanna 1983, Adams 1972]
- Phenylglyoxal (incomplete inactivation); Thiobacillus denitrificans [Bruser 2000]
- phosphate (above 50 mM); Prosthecochloris vibrioformis [Bias 1987]
- phosphate (competitive); Saccharomyces cerevisiae [Nicholls 1977]
- phosphate (substrate inhibition above 20 mM); Saccharomyces cerevisiae [Adams 1972]
- selenate; Saccharomyces fragilis [Grunberg-Manago 1966]
- sulfate (inhibitory at high concentrations); Thiobacillus denitrificans [Bruser 2000]
- sulfate (very poor inhibition in combination with increased ionic strength); Saccharomyces cerevisiae [Nicholls 1977]
- vanadate; Saccharomyces fragilis [Grunberg-Manago 1966]

Ki:
- 11.7 mM for phosphate (30°C, pH 8); Saccharomyces cerevisiae [Nicholls 1977]
- 167 mM for sulfate (4 mM adenosine 5'-phosphosulfate, 30°C, pH 8); Saccharomyces cerevisiae [Nicholls 1977]

KM:
- 0.0003 mM for GDP (30°C); Saccharomyces fragilis [Grunberg-Manago 1966]
- 0.0005 mM for ADP (30°C); Saccharomyces fragilis [Grunberg-Manago 1966]
- 0.0015 mM for phosphate (30°C); Saccharomyces fragilis [Grunberg-Manago 1966]
- 0.25 mM for adenosine 5'-phosphosulfate; Prosthecochloris vibrioformis [Khanna 1983]
- 0.28 mM for adenosine 5'-phosphosulfate (pH 8.0, 50 mM phosphate); Prosthecochloris vibrioformis [Bias 1987]
- 0.3 mM for adenosine 5'-phosphosulfate (pH 7.6); Thiobacillus denitrificans [Bruser 2000]
- 1 mM for adenosine 5'-phosphosulfate (in 0.1 M HEPES/KOH buffer (pH 6.8), 0.1 M potassium phosphate (pH 6.8), 0.1 M KH2PO4 (pH 4.2), at 30°C); Arabidopsis thaliana [Guranowski 2010]
- 1.2 mM for adenosine 5'-phosphosulfate (30°C, pH 8); Saccharomyces cerevisiae [Nicholls 1977]
- 12 mM for phosphate (pH 7.6); Thiobacillus denitrificans [Bruser 2000]
- 26 mM for adenosine 5'-phosphosulfate (in 0.1 M HEPES/KOH buffer (pH 6.8), 0.1 M potassium phosphate (pH 6.8), 0.1 M KH2PO4 (pH 4.2), at 30°C); Caenorhabditis elegans [Guranowski 2010]
- 4.9 mM for phosphate (30°C, pH 8); Saccharomyces cerevisiae [Nicholls 1977]
- 46 mM for phosphate (in 0.1 M HEPES/KOH buffer (pH 6.8), 0.1 M potassium phosphate (pH 6.8), 0.1 M KH2PO4 (pH 4.2), at 30°C); Caenorhabditis elegans [Guranowski 2010]
- 600 mM for phosphate (in 0.1 M HEPES/KOH buffer (pH 6.8), 0.1 M potassium phosphate (pH 6.8), 0.1 M KH2PO4 (pH 4.2), at 30°C); Arabidopsis thaliana [Guranowski 2010]
- 8 mM for phosphate (pH 8, 1 mM adenosine 5'-phosphosulfate); Prosthecochloris vibrioformis [Bias 1987]

kcat:
- 2.6 s-1 for adenosine 5'-phosphosulfate (in 0.1 M HEPES/KOH buffer (pH 6.8), 0.1 M potassium phosphate (pH 6.8), 0.1 M KH2PO4 (pH 4.2), at 30°C); Caenorhabditis elegans [Guranowski 2010]
- 3-6 s-1 for adenosine 5'-phosphosulfate (in 0.1 M HEPES/KOH buffer (pH 6.8), 0.1 M potassium phosphate (pH 6.8), 0.1 M KH2PO4 (pH 4.2), at 30°C); Arabidopsis thaliana [Guranowski 2010]

Specific activity:
- 0.03 µmol/min/mg (purified enzyme, 30°C, pH 7.5); Saccharomyces cerevisiae [Adams 1972]
- 0.043 µmol/min/mg (cytoplasm, pH 8, 80°C); Acidianus ambivalens [Zimmermann 1999]
- 0.8 µmol/min/mg (purified enzyme, 30°C, pH 8); Saccharomyces cerevisiae [Nicholls 1977]
- 16 µmol/min/mg (purified enzyme, 30°C); Saccharomyces fragilis [Grunberg-Manago 1966]
- 2100 µmol/min/mg (purified enzyme, pH 7.6); Thiobacillus denitrificans [Bruser 2000]

Localisation:
- cytoplasm; Acidianus ambivalens [Zimmermann 1999]

Subunits:
- dimer (2 * 41000, gel filtration, SDS-PAGE); Thiobacillus denitrificans [Bruser 2000]
- homodimer; Caenorhabditis elegans, Arabidopsis thaliana [Guranowski 2010]

Molecular weight:
- 120000 Da (gel filtration); Prosthecochloris vibrioformis [Bias 1987]
- 41000 Da (SDS-PAGE); Thiobacillus denitrificans [Bruser 2000]
- 41380 Da (MALDI-MS); Thiobacillus denitrificans [Bruser 2000]
- 41390 Da (calculated from DNA sequence); Thiobacillus denitrificans [Bruser 2000]
- 82000 Da (gel filtration); Thiobacillus denitrificans [Bruser 2000]

pH optimum:
- 6.5-8; Saccharomyces cerevisiae [Adams 1972]
- 7.5; Saccharomyces fragilis [Grunberg-Manago 1966]
- 8.5-9; Thiobacillus denitrificans [Bruser 2000]
- 8.5-9 (slight differences in different buffer systems); Prosthecochloris vibrioformis [Bias 1987]

pH range:
- 4.2-6.8 (Hint4 degrades adenosine 5'-phosphosulfate phosphorolytically twice as fast at pH 4.2 than at pH 6.8); Arabidopsis thaliana [Guranowski 2010]
- 5.5-7.5 (rapid loss of activity above pH 7.5 with UDP); Saccharomyces fragilis [Grunberg-Manago 1966]
- 5.5-8.5 (with ADP, CDP and GDP); Saccharomyces fragilis [Grunberg-Manago 1966]

Temperature optimum:
- 30 °C; Saccharomyces fragilis [Grunberg-Manago 1966]

pH stability:
- 6-8 (rapid loss of activity below pH 6 or above pH 8); Saccharomyces cerevisiae [Adams 1972]

Thermal stability:
- 30 °C (complete loss of activity within 30 min); Saccharomyces fragilis [Grunberg-Manago 1966]
- 30 °C (fairly stable for 20 min); Saccharomyces cerevisiae [Adams 1972]
- 40 °C (71% loss of activity within 5 min); Saccharomyces fragilis [Grunberg-Manago 1966]
- 40 °C (rapid inactivation); Saccharomyces cerevisiae [Adams 1972]
- 50 °C (84% loss of activity within 1 min); Saccharomyces fragilis [Grunberg-Manago 1966]
- 60 °C (69% loss of activity within 5 min); Prosthecochloris vibrioformis [Bias 1987]
- 70 °C (no activity after 5 min); Prosthecochloris vibrioformis [Bias 1987]

Stability:
- purified enzyme stabilized by 5 mg/ml bovine serum albumin; Thiobacillus denitrificans [Bruser 2000]
- very heat labile; Saccharomyces cerevisiae [Adams 1972]
- very labile , 50% loss of activity by four times freeze and thaw; Prosthecochloris vibrioformis [Bias 1987]
- very labile in crude extract, partially stabilized by addition of EDTA and 2-mercaptoethanol; Prosthecochloris vibrioformis [Khanna 1983]

Storage:
- -18°C stable for several weeks; Prosthecochloris vibrioformis [Bias 1987]

Purification:
- partial; Saccharomyces cerevisiae [Adams 1972]

Names used:
- the name sulfurylase should not be used because the reaction was found to be irreversible, enzyme catalyzes the formation of ADP and SO42- from phosphate and adenosine 5'-phosphosulfate; Thiobacillus denitrificans [Bruser 2000]
- adenosine 5'-phosphosulfate phosphorylase; Caenorhabditis elegans, Arabidopsis thaliana [Guranowski 2010]
- adenylylsulfate:phosphate adenylyltransferase; Caenorhabditis elegans, Arabidopsis thaliana [Guranowski 2010]
- ADP-sulfurylase (misleading); Caenorhabditis elegans, Arabidopsis thaliana [Guranowski 2010]
- APS phosphorylase; Caenorhabditis elegans, Arabidopsis thaliana [Guranowski 2010]
- Dcps; Caenorhabditis elegans [Guranowski 2010]
- Hint4; Arabidopsis thaliana [Guranowski 2010]

References:
[Khanna 1983] Khanna, S.; Nicholas, D.J.D. Substrate phosphorylation in Chlorobium vibrioforme f. sp. thiosulfatophilum (1983), J. Gen. Microbiol., 129, 1365-1370.
[Grunberg-Manago 1966] Grunberg-Manago, M.; Del Campillo-Campbell, A.; Dondon, L.; Michelson, A.M. Yeast ADP-sulfurylase catalyzing an exchange between orthophosphate and the terminal phosphate of nucleoside diphosphates (1966), Biochim. Biophys. Acta, 123, 1-16.
[Adams 1972] Adams, C.A.; Nicholas, D.J.D. Adenosine 5-pyrophosphate sulphurylase in bakers yeast (1972), Biochem. J., 128, 647-654.
[Nicholls 1977] Nicholls, R. Purification and steady-state kinetics of adenosine 5-pyrophosphate sulphurylase from bakers yeast (1977), Biochem. J., 165, 149-155.
[Bias 1987] Bias, U.; Trüper, H.G. Species specific release of sulfate from adenylyl sulfate by ATP sulfurylase or ADP sulfurylase in the green sulfur bacteria Chlorobium limicola and Chlorobium vibrioforme (1987), Arch. Microbiol., 147, 406-410.
[Zimmermann 1999] Zimmermann, P.; Laska, S.; Kletzin, A. Two modes of sulfite oxidation in the extremely thermophilic and acidophilic archaeon acidianus ambivalens (1999), Arch. Microbiol., 172, 76-82.
[Bruser 2000] Bruser, T.; Selmer, T.; Dahl, C. "ADP sulfurylase" from Thiobacillus denitrificans is an adenylylsulfate:phosphate adenylyltransferase and belongs to a new family of nucleotidyltransferases (2000), J. Biol. Chem., 275, 1691-1698.
[Guranowski 2010] Guranowski, A.; Wojdyla, A.; Zimny, J.; Wypijewska, A.; Kowalska, J.; Jemielity, J.; Davis, R.; Bieganowski, P. Dual activity of certain HIT-proteins: A. thaliana Hint4 and C. elegans DcpS act on adenosine 5'-phosphosulfate as hydrolases (forming AMP) and as phosphorylases (forming ADP) (2010), FEBS Lett., 584, 93-98.